MNXR186860: reaction in the MetaNetX namespace

Reaction: 1'-hydroxyversicolorone (MNXM105643) + Flavin (MNXM729101) + H2O (WATER) = Reduced flavin (MNXM728242) + O2 (MNXM735438) + (1'S,5'S)-averufin (MNXM9370)
Not balanced or not checked.

The same reaction in each source database:
- ModelSEED rxn46407: O2 + Reduced flavin + (1'S,5'S)-averufin = H2O + Flavin + hydroxyversicolorone
